A compound

Properties:
- Formula: C17H19NO4
- Exact mass: 301.1314
- Mol weight: 301.34

This compound is Laudanosoline.
KEGG compound C12327
Also called: (R,S)-Laudanosoline

Cross-references:
- CAS: 485-33-6
- PubChem: 582717
- ChEBI: 31764
- J-GLOBAL: J182.227F
